MNXR118009: 3-hydroxy-lignoceroyl-CoA dehydratase

Reaction: (2E)-tetracosenoyl-CoA + H2O = (3R)-hydroxytetracosanoyl-CoA
Mass and charge balanced.
Compounds:
- (2E)-tetracosenoyl-CoA (MNXM165192; chebi:74693), C45H76N7O17P3S, charge -4, SMILES CCCCCCCCCCCCCCCCCCCCC/C=C/C(=O)SCCNC(=O)CCNC(=O)[C@H](O)C(C)(C)COP(=O)([O-])OP(=O)([O-])OC[C@H]1O[C@@H](N2C=NC3=C2N=CN=C3N)[C@H](O)[C@@H]1OP(=O)([O-])[O-]
- H2O (WATER; mnx:WATER), H2O, charge 0, SMILES [H]O[H]
- (3R)-hydroxytetracosanoyl-CoA (MNXM734899; chebi:76377), C45H78N7O18P3S, charge -4, SMILES CCCCCCCCCCCCCCCCCCCCC[C@@H](O)CC(=O)SCCNC(=O)CCNC(=O)[C@H](O)C(C)(C)COP(=O)([O-])OP(=O)([O-])OC[C@H]1O[C@@H](N2C=NC3=C2N=CN=C3N)[C@H](O)[C@@H]1OP(=O)([O-])[O-]
EC numbers: 4.2.1.-; 4.2.1.119 (enoyl-CoA hydratase 2); 4.2.1.134 (very-long-chain (3R)-3-hydroxyacyl-CoA dehydratase)

The same reaction in each source database:
- MetaCyc RXN-13304: (3R)-3-hydroxylignoceroyl-CoA => trans-lignocer-2-enoyl-CoA + H2O
- Rhea 39199: (3R)-hydroxytetracosanoyl-CoA = (2E)-tetracosenoyl-CoA + H2O
- ModelSEED rxn22099 (3-hydroxy-lignoceroyl-CoA dehydratase; (3R)-3-hydroxyacyl-CoA hydro-lyase; 2-enoyl-CoA hydratase 2; AtECH2; D-3-hydroxyacyl-CoA hydro-lyase; D-specific 2-trans-enoyl-CoA hydratase; ECH2; MFE-2; MaoC; PhaJAc; RXN-13304.c; enoyl-CoA hydratase 2): (3R)-3-hydroxy-lignoceroyl-CoA = H2O + (2E)-lignocerenoyl-CoA
- ModelSEED rxn22103 (3-hydroxy-lignoceroyl-CoA dehydratase; (3R)-3-hydroxyacyl-CoA hydro-lyase; 2-enoyl-CoA hydratase 2; AtECH2; D-3-hydroxyacyl-CoA hydro-lyase; D-specific 2-trans-enoyl-CoA hydratase; ECH2; MFE-2; MaoC; PhaJAc; RXN-13304.r; enoyl-CoA hydratase 2): (3R)-3-hydroxy-lignoceroyl-CoA = H2O + (2E)-lignocerenoyl-CoA
- ModelSEED rxn37290 (AtECH2; (3R)-3-hydroxyacyl-CoA hydro-lyase; 2-enoyl-CoA hydratase 2; 3-hydroxy-lignoceroyl-CoA dehydratase; D-3-hydroxyacyl-CoA hydro-lyase; D-specific 2-trans-enoyl-CoA hydratase; ECH2; MFE-2; MaoC; PhaJAc; RXN-7699.x.metaexp.CPD-14277_CPD-14282; enoyl-CoA hydratase 2): (3R)-3-hydroxy-lignoceroyl-CoA = H2O + (2E)-lignocerenoyl-CoA
